Metformin
organism not stated, Comparative Toxicogenomics Database, MeSH D008687

Metformin results in increased phosphorylation of protein:
- PRKCZ, STK11 (PMID 19236843)

Metformin results in decreased expression of:
- CRP (PMID 16472047)

Interactions in context:
- Metformin inhibits the reaction [NR1I3 protein results in increased expression of CYP3A4 mRNA] (PMID 21920351)
- Metformin inhibits the reaction [NR3C1 protein results in increased expression of CYP3A4 mRNA] (PMID 21920351)
- Metformin inhibits the reaction [VDR protein results in increased expression of CYP3A4 mRNA] (PMID 21920351)
- Metformin inhibits the reaction [NR1I2 protein binds to NCOA1 protein] (PMID 21920351)

Effects on cell and tissue processes:
- SIRT5 protein affects the reaction [Metformin affects ADP biosynthetic process], in Hep G2 Cells (PMID 24687991)
- SIRT5 protein affects the reaction [Metformin affects ATP biosynthetic process], in Hep G2 Cells (PMID 24687991)
- Metformin inhibits the reaction [AVP protein results in increased calcium-mediated signaling], in Aorta, Muscle, Smooth, Cells, Cultured (PMID 8783782)
- Metformin inhibits the reaction [F2 protein results in increased calcium-mediated signaling], in Aorta, Muscle, Smooth, Cells, Cultured (PMID 8783782)
- Metformin affects positive regulation of cAMP-dependent protein kinase activity (PMID 25108154)
- Metformin results in decreased regulation of blood pressure, in Cardiovascular System (PMID 9284429)
